YML039W (SGD:S000004503)
Organism: Saccharomyces cerevisiae S288C
Type: Gene Ontology causal activity model

Annotated activities:
- YML039W has DNA-directed DNA polymerase activity [PMID 9582191]
- YML039W has RNA binding [PMID 9582191]
- YML039W has RNA nuclease activity [PMID 9582191]
- YML039W has RNA-directed DNA polymerase activity [PMID 9582191]
- YML039W acts in retrotransposition [PMID 9582191]
- YML039W has peptidase activity [PMID 9582191]
- YML039W has zinc ion binding [PMID 30358795]
Other statements:
- YML039W (located in nucleus) [PMID 9448009]
- YML039W (located in retrotransposon nucleocapsid) [PMID 9582191]